Possible Homo sapiens genes, matched automatically to the figure's text: IFNG, IFNGR1, IFNGR2, JAK2, JAK1, STAT3, STAT1, SHH
Possible Mus musculus genes, matched automatically to the figure's text: Ifng, Ifngr1, Ifngr2, Jak2, Jak1, Stat3, Stat1, Shh

Caption: Current hypotheses for IFNγ-mediated effect on NSPC activity.Notes: IFNγ binds to the IFNγ receptor (IFNGR1 and 2) and activates Janus-activated kinases 1 and 2 and signal transducers and activators of transcription-1 (JAK-STAT1) pathway. In neural stem/progenitor cells (NSPCs), STAT1 activation blocks NSPC proliferation through decreased expression of cyclin/cyclin-dependent kinase (CDK) complexes. In fetal NSPCs, IFNγ-mediated STAT1 activation decreases NSPC differentiation in the neuronal lineage (A. Kulkarni, unpublished data). However, studies with adult NSPCs report that IFNγ-mediated STAT1 activation results in increased neuronal differentiation. STAT1 activation leads to increased expression and secretion of the sonic hedgehog (Shh) protein, which in turn causes anomalous and concurrent expression of both glial and neuronal markers in the same cell. Moreover, IFNγ-mediated STAT1 activation and Shh expression in granule precursor cells leads to increased NSPC proliferation. In Paju cells, IFNγ-induced activation of the extracellular-signal regulated kinase-1/2 (ERK-1/2) increases neuronal differentiation, which may be independent of STAT1 activation. In C17.2 cells, IFNγ-mediated activation of c-jun N-terminal kinase (JNK) pathway causes neuronal differentiation, without the activation of ERK1/2 pathway. Developmental cytokines such as the leukemia inhibitory factor and ciliary neurotropic factor mediate glial differentiation through STAT3. IFNγ-mediated activation of STAT3 is observed in fetal NSPCs; however, the role of this pathway in NSPC differentiation is yet unclear.
Paper: Interferon Gamma: Influence on Neural Stem Cell Function in Neurodegenerative and Neuroinflammatory Disease. Apurva Kulkarni, et al. Clin Med Insights Pathol. 2016;9(Suppl 1):9-19. PMC5065109, F2
Pathway figure: Current hypotheses for IFNGamma-mediated effect on NSPC activity.Notes: IFNG binds to the IFNG receptor (IFNGR1 and 2) and activates Janus-activated kinases 1 and 2 and signal transducers and activators of transcription-1 (JAK-STAT1) pathway
